# Slc12a3 (solute carrier family 12 member 3)

Organism: Rattus norvegicus
Source: PhosphoSitePlus regulatory sites

Modified sites with a known effect (5):
- T48 phosphorylation: SHLTHGStLYLRTFG | domain AA_permease_N | function: activity, induced | PMID 22966159
- T53 phosphorylation: GSTLYLRtFGYNTID | domain AA_permease_N | function: activity, induced; ubiquitination; intracellular localization; receptor internalization, inhibited | note: ubiquitination reduced | PMID 20445498; 22651238; 22966159; 24668812
- T58 phosphorylation: LRTFGYNtIDVVPAY | domain AA_permease_N | function: activity, induced; ubiquitination; intracellular localization; receptor internalization, inhibited | note: ubiquitination reduced | PMID 20445498; 22415098; 22966159; 24668812
- S71 phosphorylation: AYEHYANsALPGEPR | domain AA_permease_N | function: ubiquitination; receptor internalization, inhibited | note: ubiquitination reduced | PMID 24668812
- S124 phosphorylation: EDETGANsEKSPGEP | function: activity, induced | PMID 22966159

Protein type: Membrane protein, integral; Membrane protein, multi-pass; Transporter; Transporter, SLC family
UniProt: P55018
